OptFlux repository model iCM925: Fatty acid metabolism
Organism: an organism that the file does not name
8 reactions and 5 genes.

reaction | equation | compartment | EC | gene rule | PMID
Butanoyl-CoA:acetyl-CoA C-butanoyltransferase | accoa + btcoa <-> 3ohcoa + coa | cytoplasm | 2.3.1.16, 2.3.1.9 | Cbei_0411 or Cbei_3630 | -
3-hydroxyacyl-CoA dehydratase (3-hydroxyhexanoyl-CoA) | 3hhcoa <-> h2o + hx2coa | cytoplasm | 4.2.1.17, 4.2.1.74 | Cbei_2230 or Cbei_2231 | -
3-hydroxyacyl-CoA dehydratase (3-hydroxyoctanoyl-CoA) | 3hocoa <-> h2o + oc2coa | cytoplasm | 4.2.1.17, 4.2.1.74 | Cbei_2230 or Cbei_2231 | -
3-hydroxyacyl-CoA dehydratase (3-hydroxydecanoyl-CoA) | 3hdcoa <-> dc2coa + h2o | cytoplasm | 4.2.1.17, 4.2.1.74 | Cbei_2230 or Cbei_2231 | -
3-hydroxyacyl-CoA dehydratase (3-hydroxydodecanoyl-CoA) | 3hddcoa <-> dd2coa + h2o | cytoplasm | 4.2.1.17, 4.2.1.74 | Cbei_2230 or Cbei_2231 | -
3-hydroxyacyl-CoA dehydratase (3-hydroxytetradecanoyl-CoA) | 3htdcoa <-> h2o + td2coa | cytoplasm | 4.2.1.17, 4.2.1.74 | Cbei_2230 or Cbei_2231 | -
3-hydroxyacyl-CoA dehydratase (3-hydroxyhexadecanoyl-CoA) | 3hhdcoa <-> h2o + hdd2coa | cytoplasm | 4.2.1.17, 4.2.1.74 | Cbei_2230 or Cbei_2231 | -
HACD | 3hacoa + nad <-> 3oacoa + h + nadh | cytoplasm | - | Cbei_0325 | -

Genes: Cbei_0411, Cbei_3630, Cbei_2230, Cbei_2231, Cbei_0325